NDUFA9 (NADH dehydrogenase (ubiquinone) 1 alpha subcomplex, 9, 39kDa)
Signalling relations curated in SPIKE. Organism: Homo sapiens.

- Member of: HP subcomplex (complex)
- Interacts with: CIAO1 (Y2H) [PMID 17145710, 17353931]; TSC22D1 (Y2H) [PMID 17145710, 17353931]; MAGED1 (Y2H) [PMID 17145710, 17353931]